A KEGG ortholog group

Functional classification:
KEGG Orthology (KO) > Brite Hierarchies > Protein families: genetic information processing > Transcription factors
Transcription factors > Prokaryotic type > Other transcription factors > Others

The ortholog described above: psp operon transcriptional activator
KEGG ortholog K03974
Symbol: pspF

Genes in model organisms:
Escherichia coli K-12 MG1655: pspF

Cross-references:
COG: COG1221

References:
Joly N et al. A lower-order oligomer form of phage shock protein A (PspA) stably associates with the hexameric AAA(+) transcription activator protein PspF for negative regulation. J Mol Biol 394:764-75 (2009) PMID:19804784
